Organism: Rattus norvegicus

Receptors in cell-cell communication lists:
1. Cd44 (CD44 antigen): listed by ConnectomeDB2025; inferred from the human pair; PMID 10657301, 11825898, 12377945, 39095854
2. Itga4: listed by ConnectomeDB2025; inferred from the human pair; PMID 19417209
3. Itga5: listed by ConnectomeDB2025; PMID 39721032
4. Itga8: listed by ConnectomeDB2025; inferred from the human pair; PMID 35414038
5. Itga9: listed by ConnectomeDB2025; inferred from the human pair; PMID 10593924, 16005200, 19417209
6. Itgav: listed by ConnectomeDB2025; inferred from the human pair; PMID 10835423, 16005200, 7592829
7. Itgb1 (Integrin beta-1): listed by ConnectomeDB2025; PMID 16005200, 19417209, 35414038, 39721032, 7592829
8. Itgb3 (Integrin beta-3): listed by ConnectomeDB2025; inferred from the human pair; PMID 16005200, 7592829
9. Itgb5: listed by ConnectomeDB2025; inferred from the human pair; PMID 16005200, 7592829
10. Itgb6 (Integrin beta-6): listed by ConnectomeDB2025; inferred from the human pair; PMID 16005200

Ligand: Spp1
Protein name: Osteopontin